Reaction: diphosphate + a 2-acyl-4,6-diprenylphloroglucinol = dimethylallyl diphosphate + a 2-acyl-4-prenylphloroglucinol
Not balanced or not checked.
Compounds:
- diphosphate (MNXM11; chebi:33019), HO7P2, charge -3, SMILES [H]OP(=O)([O-])OP(=O)([O-])[O-]
- a 2-acyl-4,6-diprenylphloroglucinol (MNXM162641; chebi:134346), C17H20O4*, charge -1, SMILES [*]C(=O)C1=C(O)C(CC=C(C)C)=C(O)C(CC=C(C)C)=C1[O-]
- dimethylallyl diphosphate (MNXM132; chebi:57623), C5H9O7P2, charge -3, SMILES CC(C)=CCOP(=O)([O-])OP(=O)([O-])[O-]
- a 2-acyl-4-prenylphloroglucinol (MNXM162642; chebi:134371), C12H12O4*, charge -1, SMILES [*]C(=O)C1=C(O)C=C(O)C(CC=C(C)C)=C1[O-]

The same reaction in each source database:
- KEGG: Dimethylallyl diphosphate + 2-Acyl-4-prenylphloroglucinol <=> Diphosphate + 2-Acyl-4,6-bisprenylphloroglucinol
- MetaCyc: prenyl diphosphate + a 2-acyl-4-prenylphloroglucinol => diphosphate + a 2-acyl-4,6-bisprenylphloroglucinol
- Rhea: a 2-acyl-4-prenylphloroglucinol + dimethylallyl diphosphate = a 2-acyl-4,6-diprenylphloroglucinol + diphosphate
- ModelSEED: DMAPP + CPD-19787 = PPi + H+ + CPD-19788

Names: dimethylallyl-diphosphate:2-acyl-4-prenylphloroglucinol 6-dimethylallyltransferase; 2-acyl-4-prenylphloroglucinol 6-prenyltransferase
EC numbers: 2.5.1.137 (2-acyl-4-prenylphloroglucinol 6-prenyltransferase)
Source identifiers: KEGG R11610, MetaCyc RXN-18444, Rhea 51756, ModelSEED rxn46607
MetaNetX MNXR169740
